MNXR122714: RXN-9222.c

Reaction: diphosphate (MNXM11) + 4-hydroxy-3-(all-trans-heptaprenyl)benzoate (MNXM8112) = 4-hydroxybenzoate (MNXM164) + all-trans-heptaprenyl diphosphate (MNXM731634)
Mass and charge balanced.
Compounds:
- diphosphate (MNXM11; chebi:33019), HO7P2, charge -3, SMILES [H]OP(=O)([O-])OP(=O)([O-])[O-]
- 4-hydroxy-3-(all-trans-heptaprenyl)benzoate (MNXM8112; chebi:84496), C42H61O3, charge -1, SMILES CC(C)=CCC/C(C)=C/CC/C(C)=C/CC/C(C)=C/CC/C(C)=C/CC/C(C)=C/CC/C(C)=C/CC1=CC(C(=O)[O-])=CC=C1O
- 4-hydroxybenzoate (MNXM164; chebi:17879), C7H5O3, charge -1, SMILES O=C([O-])C1=CC=C(O)C=C1
- all-trans-heptaprenyl diphosphate (MNXM731634; chebi:58206), C35H57O7P2, charge -3, SMILES CC(C)=CCC/C(C)=C/CC/C(C)=C/CC/C(C)=C/CC/C(C)=C/CC/C(C)=C/CC/C(C)=C/COP(=O)([O-])OP(=O)([O-])[O-]
EC numbers: 2.5.1.39 (4-hydroxybenzoate polyprenyltransferase)

The same reaction in each source database:
- MetaCyc RXN-9222: all-trans-heptaprenyl diphosphate + 4-hydroxybenzoate => 4-hydroxy-3-heptaprenylbenzoate + diphosphate
- Rhea 44560: all-trans-heptaprenyl diphosphate + 4-hydroxybenzoate = 4-hydroxy-3-(all-trans-heptaprenyl)benzoate + diphosphate
- ModelSEED rxn21733 (RXN-9222.c): 4-Hydroxybenzoate + all-trans-Heptaprenyl diphosphate = PPi + H+ + 3-heptaprenyl-4-hydroxybenzoate
- ModelSEED rxn38476 (RXN-9222.e): 4-Hydroxybenzoate + all-trans-Heptaprenyl diphosphate = PPi + H+ + 3-heptaprenyl-4-hydroxybenzoate
